Organism: Mus musculus

Receptors in cell-cell communication lists:
Adrb2 (Beta-2 adrenergic receptor): listed by LIANA mouse consensus, OmniPath ligrecextra; PMID 32196115, 23798571
Ldlr (Low-density lipoprotein receptor): listed by LIANA mouse consensus, OmniPath ligrecextra; PMID 32196115
Aqp2 (Aquaporin-2): listed by CellTalkDB; PMID 17636261
Lrp2 (Low-density lipoprotein receptor-related protein 2): listed by LIANA mouse consensus

Ligand: Hspa8
Protein name: Heat shock cognate 71 kDa protein